Reaction: H+ + NADPH + O2 + Cholest-5-ene-3beta,26-diol <-> H2O + NADP+ + Cholest-5-ene-3beta,7alpha,26-triol (SABIO-RK)